Organism: Bacteroides thetaiotaomicron VPI-5482
Source: RegPrecise 3
Regulator type: RNA regulatory element
Size: 10 genes in 3 operons
Method: comparative genomics reconstruction; positions are relative to the first gene's start codon

Regulated operons:
Operon thiS-thiE-thiG-thiC-thiH-thiF-thiE1
  Element: CGTAAAGACAAAGGG... at -158 (score 62.8)
  thiS (BT0653): Sulfur carrier protein ThiS
  thiE (BT0652): Thiamin-phosphate pyrophosphorylase (EC 2.5.1.3)
  thiG (BT0651): Thiazole synthase
  thiC (BT0650): Phosphomethylpyrimidine synthase
  thiH (BT0649): 2-iminoacetate synthase (EC 1.3.99.n2)
  thiF (BT0648): Sulfur carrier protein adenylyltransferase ThiF
  thiE1 (BT0647): Thiamin-phosphate pyrophosphorylase (EC 2.5.1.3)
Operon omp_thi
  Element: TCACTAAGTAGGGGT... at -96 (score 62.4)
  omp_thi (BT2390): Predicted thiamin-specific outer membrane transporter, TonB-dependent
Operon pnuT-tnr3
  Element: TCACGCAATAGGGGT... at -97 (score 53)
  pnuT (BT2396): Predicted thiamin transporter PnuT
  tnr3 (BT2397): Thiamin pyrophosphokinase (EC 2.7.6.2)

Regulon: TPP regulon
Biological process: Thiamine biosynthesis
Effector: Thiamine pyrophosphate
Regulator family: RF00059
Regulog: TPP - Bacteroidaceae
